Sulfoquinovose degradation, sulfoglycolytic Entner-Doudoroff pathway, sulfoquinovose => (S)-3-sulfolactate
KEGG module M01050
Type: Pathway module

## Reaction steps
(1) 6-Sulfo-alpha-D-quinovose => 6-Deoxy-6-sulfo-D-glucono-1,5-lactone. 6-Sulfo-alpha-D-quinovose + NAD+ <=> 6-Deoxy-6-sulfo-D-glucono-1,5-lactone + NADH + H+ (R13567, EC 1.1.1.390); catalysed by sulfoquinovose 1-dehydrogenase (K28631).
(2) New starting compound: 6-Sulfo-beta-D-quinovose => 6-Deoxy-6-sulfo-D-glucono-1,5-lactone. 6-Sulfo-beta-D-quinovose + NAD+ <=> 6-Deoxy-6-sulfo-D-glucono-1,5-lactone + NADH + H+ (R13568, EC 1.1.1.390); catalysed by sulfoquinovose 1-dehydrogenase (K28631).
(3) 6-Deoxy-6-sulfo-D-glucono-1,5-lactone => 6-Deoxy-6-sulfo-D-gluconate. 6-Deoxy-6-sulfo-D-glucono-1,5-lactone + H2O <=> 6-Deoxy-6-sulfo-D-gluconate (R11242, EC 3.1.1.99); catalysed by 6-deoxy-6-sulfogluconolactonase (K28632).
(4) 6-Deoxy-6-sulfo-D-gluconate => 2-Dehydro-3,6-dideoxy-6-sulfo-D-gluconate. 6-Deoxy-6-sulfo-D-gluconate <=> 2-Dehydro-3,6-dideoxy-6-sulfo-D-gluconate + H2O (R11214, EC 4.2.1.162); catalysed by 6-deoxy-6-sulfo-D-gluconate dehydratase (K28633).
(5) 2-Dehydro-3,6-dideoxy-6-sulfo-D-gluconate => (2S)-3-Sulfolactaldehyde. 2-Dehydro-3,6-dideoxy-6-sulfo-D-gluconate <=> (2S)-3-Sulfolactaldehyde + Pyruvate (R11213, EC 4.1.2.58); catalysed by 2-dehydro-3,6-dideoxy-6-sulfogluconate aldolase (K28634).
(6) (2S)-3-Sulfolactaldehyde => (S)-3-Sulfolactate. (2S)-3-Sulfolactaldehyde + NADP+ + H2O <=> (S)-3-Sulfolactate + NADPH + H+ (R11678, EC 1.2.1.97); catalysed by 3-sulfolactaldehyde dehydrogenase (K28635).

## Required orthologs, block by block
(1) sulfoquinovose 1-dehydrogenase (K28631)
(2) 6-deoxy-6-sulfogluconolactonase (K28632)
(3) 6-deoxy-6-sulfo-D-gluconate dehydratase (K28633)
(4) 2-dehydro-3,6-dideoxy-6-sulfogluconate aldolase (K28634)
(5) 3-sulfolactaldehyde dehydrogenase (K28635)

## Logical definition
K28631 K28632 K28633 K28634 K28635

## Pathways
- Sulfoquinovose metabolism (map00566)
- Metabolic pathways (map01100)
